Caption: Regulation of gene expression (A) and protein phosphorylation level (B) of ILP (IGF → FOXO cascade) during different diet stress. IGF, insulin-like growth factor; INSR, homologous insulin receptor; IRS, insulin receptor substrate; PI3K, phosphoinositide 3-kinase; PDK, 3-phosphoinositide-dependent protein kinase; AKT, protein kinase B; and FOXO, forkhead transcription factor.
Paper: Dietary Stress From Plant Secondary Metabolites Contributes to Grasshopper (Oedaleus asiaticus) Migration or Plague by Regulating Insect Insulin-Like Signaling Pathway. Shuang Li, et al. Front Physiol. 2019;10:531. PMC6509742, F13
Pathway figure: Regulation of gene expression (A) and protein phosphorylation level (B) of ILP (IGF → FOXO cascade) during different diet stress
